Relations of Homo sapiens FRMD8P1 in Comparative Toxicogenomics Database, through Pathway Commons

FRMD8P1 is affected by disodium selenite [PMID 18175754].